Reaction catalysed:
- pyranose + acceptor = pyranos-2-ulose + reduced acceptor
- pyranose + acceptor = pyranos-3-ulose + reduced acceptor
- pyranose + acceptor = pyranos-2,3-diulose + reduced acceptor
- a pyranoside + acceptor = a pyranosid-3-ulose + reduced acceptor
- a pyranoside + acceptor = a pyranosid-3,4-diulose + reduced acceptor
Cofactors recorded on its proteins: FAD (6)

Swiss-Prot proteins (6 in 4 organisms):
- Agaricus bisporus (White button mushroom): pdh1 (Q3L1D1)
- Agaricus campestris (Field mushroom): pdh1 (V5NDL4)
- Agaricus xanthodermus (Poison yellow meadow mushroom): pdh1 (V5NC32)
- Macropsalliota meleagris (Western flat-topped agaric) (Leucoagaricus meleagris): pdh1 (Q3L245), pdh2 (Q3L243), pdh3 (Q0R4L2)

This is EC 1.1.99.29, pyranose dehydrogenase (acceptor).
Other names: PDH; pyranose dehydrogenase; pyranose-quinone oxidoreductase; quinone-dependent pyranose dehydrogenase
Class: Oxidoreductases (EC 1.-.-.-) > Acting on the CH-OH group of donors (EC 1.1.-.-) > With other acceptors (EC 1.1.99.-)
Comments:
- A number of aldoses and ketoses in pyranose form, as well as glycosides, gluco-oligosaccharides, sucrose and lactose can act as a donor.
- 1,4-Benzoquinone or ferricenium ion (ferrocene oxidized by removal of one electron) can serve as acceptor.
- Unlike EC 1.1.3.10, this fungal enzyme does not interact with O2 and exhibits extremely broad substrate tolerance with variable regioselectivity (C-3, C-2 or C-3 + C-2 or C-3 + C-4) for (di)oxidation of different sugars.
- D-glucose is exclusively or preferentially oxidized at C-3 (depending on the enzyme source), but can also be oxidized at C-2 + C-3.
- The enzyme also acts on 1->4-alpha- and 1->4-beta-gluco-oligosaccharides, non-reducing gluco-oligosaccharides and L-arabinose, which are not substrates of EC 1.1.3.10.
- Sugars are oxidized in their pyranose but not in their furanose form.
